OptFlux repository model iWV1314: Disaccharide metabolism (Trehalose, Maltose, Lactose)
Organism: an organism that the file does not name
18 reactions and 23 genes.

reaction | equation | compartment | EC | gene rule | PMID
r330: Beta-galactosidase | H2O_H2O + lactose_C12H22O11 -> D-galactose_C6H12O6 + alpha-D-glucose_C6H12O6 | extracellular | 3.2.1.23 | AO090120000158 | -
r332: Beta-galactosidase | H2O_H2O + lactose_C12H22O11 -> alpha-D-glucose_C6H12O6 + D-galactose_C6H12O6 | cytosol | 3.2.1.23 | AO090012000389 | -
r331: Beta-galactosidase | H2O_H2O + lactose_C12H22O11 -> alpha-D-glucose_C6H12O6 + D-galactose_C6H12O6 | cytosol | 3.2.1.23 | AO090001000259 | -
r326: Beta-galactosidase | H2O_H2O + lactose_C12H22O11 -> D-galactose_C6H12O6 + alpha-D-glucose_C6H12O6 | extracellular | 3.2.1.23 | AO090012000445 | -
r327: Beta-galactosidase | H2O_H2O + lactose_C12H22O11 -> D-galactose_C6H12O6 + alpha-D-glucose_C6H12O6 | extracellular | 3.2.1.23 | AO090701000770 | -
r328: Beta-galactosidase | H2O_H2O + lactose_C12H22O11 -> D-galactose_C6H12O6 + alpha-D-glucose_C6H12O6 | extracellular | 3.2.1.23 | AO090012000745 | -
r329: Beta-galactosidase | H2O_H2O + lactose_C12H22O11 -> D-galactose_C6H12O6 + alpha-D-glucose_C6H12O6 | extracellular | 3.2.1.23 | AO090003000042 | -
r321: Alpha-glucosidase | maltose_C12H22O11 + H2O_H2O -> 2 alpha-D-glucose_C6H12O6 | extracellular | 3.2.1.20 | AO090003001209 | -
r322: Alpha-glucosidase | maltose_C12H22O11 + H2O_H2O -> 2 alpha-D-glucose_C6H12O6 | extracellular | 3.2.1.20 | AO090038000471 | -
r318: Trehalase | alpha,alpha-trehalose_C12H22O11 + H2O_H2O -> 2 D-glucose_C6H12O6 | extracellular | 3.2.1.28 | AO090120000052 | -
r315: Alpha, alpha -trehalose-phosphate synthase (UDP-forming) | UDP-glucose_C15H24N2O17P2 + alpha-D-glucose 6-phosphate_C6H13O9P -> alpha,alpha'-trehalose 6-phosphate_C12H23O14P + UDP_C9H14N2O12P2 | cytosol | 2.4.1.15 | (((((AO090003000417 and AO090026000820) and AO090020000035) and AO090005001531) and AO090005001530) and AO090102000159) and AO090026000819 | -
r316: Trehalose-phosphatase | alpha,alpha'-trehalose 6-phosphate_C12H23O14P + H2O_H2O -> phosphate_H3O4P + alpha,alpha-trehalose_C12H22O11 | cytosol | 3.1.3.12 | AO090020000035 | -
r319: Trehalose synthase | alpha,alpha-trehalose_C12H22O11 <-> maltose_C12H22O11 | cytosol | 5.4.99.16 | AO090103000417 | -
r324: Alpha-glucosidase | H2O_H2O + maltose_C12H22O11 -> 2 alpha-D-glucose_C6H12O6 | cytosol | 3.2.1.20 | AO090103000129 | -
r325: Alpha-glucosidase | H2O_H2O + maltose_C12H22O11 -> 2 alpha-D-glucose_C6H12O6 | cytosol | 3.2.1.20 | AO090038000234 | -
r320: Alpha-glucosidase | H2O_H2O + maltose_C12H22O11 -> 2 alpha-D-glucose_C6H12O6 | cytosol | 3.2.1.20 | AO090023000288 | -
r323: Alpha-glucosidase | H2O_H2O + maltose_C12H22O11 -> 2 alpha-D-glucose_C6H12O6 | cytosol | 3.2.1.20 | AO090005001084 | -
r317: Trehalase | H2O_H2O + alpha,alpha-trehalose_C12H22O11 -> 2 D-glucose_C6H12O6 | cytosol | 3.2.1.28 | AO090009000215 | -

Genes: AO090120000158, AO090012000389, AO090001000259, AO090103000129, AO090038000234, AO090012000445, AO090701000770, AO090012000745, AO090003000042, AO090003001209, AO090023000288, AO090005001084, AO090038000471, AO090103000417, AO090009000215, AO090120000052, AO090003000417, AO090026000820, AO090020000035, AO090005001531, AO090005001530, AO090102000159, AO090026000819